Text mining of the figure suggests these Homo sapiens genes: MTOR, APC, CTNNB1, SMAD4, SMAD2, MAML1, RBPJ, EP300, TNF

Caption: EMT-related signaling pathways in mediating radioresistance. EMT regulated by a variety of signaling pathways plays an important role in inducing ridioresistance of tumor cells. PI3K/Akt pathway participates in the regulation of Snail and Twist. PI3K/Akt activation can also increase phosphorylation, ubiquitination and degradation of GSK-3β, thus decreasing its degradation to Snail. Wnt/β-catenin signaling can promote the radioresistance by increasing nuclear translocation of β-catenin and transcriptional upregulation of EMT-related genes expression. TGF-β signaling can regulate the expression of EMT markers to induce EMT by Smad or non-Smad-dependent ways, thus enhancing the resistance of cancer cells to irradiation. Notch signaling can increase the expression of ZEB1, Slug, Snail, NF-κB and Vimentin to promote the EMT phenotype. NF-κB pathway has the important roles in EMT-mediated radioresistance. It is involved in the regulation of EMT genes such as Twist, Slug and SIP1. IL-6/JAK/STAT6 pathway can induce EMT by mediating ZEB1 and EMT-related markers, resulting in enhanced tumor resistance to radiotherapy.
Paper: Targeting Epithelial-to-Mesenchymal Transition in Radioresistance: Crosslinked Mechanisms and Strategies. Lili Qiao, et al. Front Oncol. 2022;12:775238. PMC8888452, F1
Pathway figure: Targeting Epithelial-to-Mesenchymal Transition in Radioresistance: Crosslinked Mechanisms and Strategies
